Organisms with evidence: Neurospora crassa
Source: MetaCyc
The source copy stores no step order; order and directions below are inferred from shared metabolites.

Reactions in order:
1. all-trans-lycopene + an oxidized unknown electron carrier => all-trans-3,4-didehydrolycopene + a reduced unknown electron carrier
   enzyme: all-trans lycopene desaturase [Neurospora crassa], encoded by al-1 (NCU00552)
2. all-trans-3,4-didehydrolycopene => apo-4'-lycopenal
   enzyme: carotenoid oxygenase, gene not recorded
   enzyme: carotenoid oxygenase [Neurospora crassa], encoded by CAO-2
3. apo-4'-lycopenal + NAD(P)+ + H2O => apo-4'-lycopenoate + H+ + NADPH (EC 1.2.1.-)
   enzyme: apo-4'-lycopenal dehydrogenase [Neurospora crassa], encoded by YLO-1 (Q870P2)
4. apo-4'-lycopenoate => neurosporaxanthin (EC 2.5.1.-)
   enzyme: apo-4'-lycopenoate cyclase [Neurospora crassa], encoded by al-2 (B22I21.230)
5. all-trans-3,4-didehydrolycopene => torulene (EC 2.5.1.-)
   enzyme: 3,4-didehydrolycopene cyclase [Neurospora crassa], encoded by al-2 (B22I21.230)
   follows step 1
6. torulene + oxygen => 4'-apo-β-carotenal + 3-methyl-2-butenal (EC 1.13.11.59)
   enzyme: carotenoid oxygenase, gene not recorded
   enzyme: carotenoid oxygenase [Neurospora crassa], encoded by CAO-2
7. 4'-apo-β-carotenal + NAD+ + H2O => neurosporaxanthin + NADH + 2 H+ (EC 1.2.1.82)
   enzyme: apo-4'-lycopenal dehydrogenase [Neurospora crassa], encoded by YLO-1 (Q870P2)

Genes (4): al-1, CAO-2, YLO-1, al-2

Pathway name: neurosporaxanthin biosynthesis

Identifier: PWY-6681
Pathway class: Apocarotenoid Biosynthesis
Expected taxonomic range: Opisthokonta
References: PMID 18812228, 18627463, 17610084, 19007949

Summary:
Apocarotenoids are terpenoid pigments derived from carotenoid pathways, they usually pigment organisms in bright yellow to orange color. They are products of carotenoid cleavage reactions generally mediated by carotenoid oxygenases. These enzymes constitute a new non-heme iron enzyme family found in all taxa [PMID 19007949].

The apocarotenoids perform several important functions in organisms such as the retinal chromophore in fungi, the plant hormone, ABA, and the fungal pheromone, trisporic acid. The pigmentation of fungal and plant parts is due to the accumulation of apocarotenoids [PMID 18812228].

Neurosporaxanthin is a β-apo-4'-carotenoid (C35) that represents the end-product of the carotenoid pathway in Neurospora crassa. Neurosporaxanthin biosynthesis requires the activity of the albino gene products (AL-1, AL-2 and AL-3), which yield torulene [PMID 18627463].

Neurosporaxanthin is synthesized in three sequential steps. The order of these steps was initially thought to consist of cyclization of all-trans-3,4-didehydrolycopene (C40), cleavage of the product, torulene, to form 4'-apo-β-carotenal (C35) [PMID 17610084], and oxidation of 4'-apo-β-carotenal as the final step. However, the isolation of mutants lacking these enzymes showed an accumulation of intermediates other than β-apo-4'-carotenal. The compounds were identified as apo-4'-lycopenal and apo-4'-lycopenol, indicating the presence of an alternative pathway, in which cyclization is the last step [PMID 18812228].
